YCT1 (SGD:S000003978)
GO-CAM causal activity model. Organism: Saccharomyces cerevisiae S288C.

Annotated activities:
- YCT1 has L-cysteine transmembrane transporter activity [PMID 17435223]
- YCT1 acts in L-cysteine transport [PMID 17435223]
Other statements:
- YCT1 (located in cell periphery) [PMID 26928762]
- YCT1 (located in endoplasmic reticulum) [PMID 14562095]